# solute carrier family 25 (mitochondrial S-adenosylmethionine transporter), member 26
KEGG ortholog K15111
Symbol: SLC25A26

Diseases:
  Combined oxidative phosphorylation deficiency (H00891)

Functional classification:
  KEGG Orthology (KO) > Brite Hierarchies > Protein families: signaling and cellular processes > Transporters
  Transporters > Solute carrier family (SLC) > SLC25: Mitochondrial carrier

Genes in model organisms:
  Homo sapiens (human): SLC25A26
  Mus musculus (house mouse): Slc25a26
  Drosophila melanogaster (fruit fly): CG4743
  Caenorhabditis elegans (nematode): slc-25A26
  Saccharomyces cerevisiae (budding yeast): PET8
  Arabidopsis thaliana (thale cress): SAMC2, SAMC1, Mfl1
  Rattus norvegicus (rat): Slc25a26
  Danio rerio (zebrafish): slc25a26
  Schizosaccharomyces pombe (fission yeast): pet802, pet801
  Oryza sativa japonica (Japanese rice): 4338540, 4342959

Cross-references:
  GO: 0000095
  TC: 2.A.29.18

References:
  Agrimi G et al. Identification of the human mitochondrial S-adenosylmethionine transporter: bacterial expression, reconstitution, functional characterization and tissue distribution. Biochem J 379:183-90 (2004) doi:10.1042/BJ20031664
